Organism: Homo sapiens
Source: CORUM
Cell line: SHSY-5Y cells
Purification: gst pull down
Reference: PMID 15086532

Subunits (2):
- ADRB1 (adrenoceptor beta 1): Beta-1 adrenergic receptor
- GPRASP2 (G protein-coupled receptor associated sorting protein 2): G-protein coupled receptor-associated sorting protein 2

Complex: ADRB1-GPRASP2 complex
GPCR-associated sorting proteins (GASPs) play an important role in the post-endocytic sorting of GPCRs. They mediate the degradation or recycling pathway, and regulate cell signaling transduction and other biological processes (PMID: 32952108).
Functions: G protein-coupled receptor signaling pathway; adrenergic receptor signaling pathway
